MNXR171937: reaction in the MetaNetX namespace

Reaction: peroxynitrite = nitrate
Mass and charge balanced.
Compounds:
- peroxynitrite (MNXM6378; chebi:25941), NO3, charge -1, SMILES O=NO[O-]
- nitrate (MNXM732398; chebi:17632), NO3, charge -1, SMILES O=[N+]([O-])[O-]

The same reaction in each source database:
- MetaCyc RXN-18723: peroxynitrite => nitrate
- Rhea 63116: peroxynitrite = nitrate
- ModelSEED rxn47994: Peroxynitrite = Nitrate
